slp (ZFIN:ZDB-GENE-070117-2362)
Organism: Danio rerio
Type: Gene Ontology causal activity model

Annotated activities:
- ZDB-GENE-070117-2362 acts causally upstream of or within heart contraction [PMID 9007249]